# hsa-miR-4524a-3p

Organism: Mus musculus
Source: miRTarBase
Content: experimentally tested microRNA to target interactions; genes are those of the organism named

Weak evidence from HITS-CLIP聽, PMID 24038734 (1):
Hmox1
